Causal activity model. Organism: Saccharomyces cerevisiae S288C.

1. phospholipid binding, enabled by BOI1 [PMID 28751498]
   occurs in: cellular bud [PMID 12097146]
   part of: vesicle fusion to plasma membrane [PMID 28751498]

2. phospholipid binding, enabled by BOI2 [PMID 28751498]
   occurs in: cellular bud [PMID 12097146]
   part of: vesicle fusion to plasma membrane [PMID 28751498]

Gene products: BOI1, BOI2

Model: Boi1p and Boi2p stimulate vesicle fusion at plasma membrane